Relations of Homo sapiens DEFB106A in Comparative Toxicogenomics Database, through Pathway Commons

DEFB106A is affected by 2-palmitoylglycerol [PMID 37199045]; aflatoxin B1 [PMID 27153756]; cadmium atom [PMID 35301059].